Reaction: UDP (MNXM1102128) + a B type 2 histo-blood group antigen (MNXM164450) = UDP-alpha-D-galactose (MNXM1104754) + an alpha-L-Fuc-(1->2)-beta-D-Gal-(1->4)-beta-D-GlcNAc derivative (MNXM163304)
Not balanced or not checked.
Compounds:
- UDP (MNXM1102128; chebi:58223), C9H11N2O12P2, charge -3, SMILES O=C1C=CN([C@@H]2O[C@H](COP(=O)([O-])OP(=O)([O-])[O-])[C@@H](O)[C@H]2O)C(=O)N1
- a B type 2 histo-blood group antigen (MNXM164450; metacycM:Type-2-B-antigen), C26H44NO20*, charge 0, SMILES [*]O[C@@H]1O[C@H](CO)[C@@H](O[C@@H]2O[C@H](CO)[C@H](O)[C@H](O[C@H]3O[C@H](CO)[C@H](O)[C@H](O)[C@H]3O)[C@H]2O[C@@H]2O[C@@H](C)[C@@H](O)[C@@H](O)[C@@H]2O)[C@H](O)[C@H]1NC(C)=O
- UDP-alpha-D-galactose (MNXM1104754; chebi:66914), C15H22N2O17P2, charge -2, SMILES O=C1C=CN([C@@H]2O[C@H](COP(=O)([O-])OP(=O)([O-])O[C@H]3O[C@H](CO)[C@H](O)[C@H](O)[C@H]3O)[C@@H](O)[C@H]2O)C(=O)N1
- an alpha-L-Fuc-(1->2)-beta-D-Gal-(1->4)-beta-D-GlcNAc derivative (MNXM163304; chebi:133510), C20H34NO15*, charge 0, SMILES [*]O[C@@H]1O[C@H](CO)[C@@H](O[C@@H]2O[C@H](CO)[C@H](O)[C@H](O)[C@H]2O[C@@H]2O[C@@H](C)[C@@H](O)[C@@H](O)[C@@H]2O)[C@H](O)[C@H]1NC(C)=O

The same reaction in each source database:
- MetaCyc: UDP-alpha-D-galactose + an H type 2 histo-blood group antigen => a B type 2 histo-blood group antigen + UDP + H+
- ModelSEED: UDP-D-galactopyranose + Type-2-H-Antigen = UDP + Type-2-B-antigen

Names: fucosylgalactoside 3-alpha-galactosyltransferase
EC numbers: 2.4.1.37 (fucosylgalactoside 3-alpha-galactosyltransferase)
Source identifiers: MetaCyc RXN-18245, ModelSEED rxn43389
MetaNetX MNXR121535
